Text mining of the figure suggests these Homo sapiens genes: VEGFC, VEGFA, VEGFB, VEGFD, SMO, CD44, MTOR

Caption: Schematic overview of pathways that are involved in desmoplasia in pancreatic cancer, including drugs and their targets. The vascular endothelial growth factor (VEGF) pathway is activated through ligand binding to any of the three receptors. Downstream of these receptors are both the phosphoinositide 3 kinase (PI3K) and the Ras/Mek pathway. Anti-angiogenic treatment works through ligand binding or receptor blocking. Hyaluronic acid is a component of the extracellular matrix and is involved in cell proliferation through the cluster of differentiation 44 (CD44) receptor. Hedgehog is secreted by the stroma and binds to the Patched (PTCH) receptor, which activates the smoothened receptor and, through Glioma-Associated Oncogene (GLI) cell proliferation and survival, is activated.
Paper: Clinical Trials Targeting the Stroma in Pancreatic Cancer: A Systematic Review and Meta-Analysis. Madelaine G. van Mackelenbergh, et al. Cancers (Basel). 2019 May;11(5):588. PMC6562438, F1
Pathway figure: Schematic overview of pathways that are involved in desmoplasia in pancreatic cancer, including drugs and their targets
